MNXR204022: reaction in the MetaNetX namespace

Reaction: H(+) [side 1] + ADP [side 1] + 5alpha-dihydrotestosterone 17-O-(beta-D-glucuronate) [side 2] + phosphate [side 1] = ATP [side 1] + 5alpha-dihydrotestosterone 17-O-(beta-D-glucuronate) [side 1] + H2O [side 1]
Mass and charge balanced. Transport between compartments.
Compounds:
- H(+) (MNXM1; mnx:PROTON), H, charge 1, SMILES [H+]
- ADP (MNXM40333; chebi:456216), C10H12N5O10P2, charge -3, SMILES NC1=NC=NC2=C1N=CN2[C@@H]1O[C@H](COP(=O)([O-])OP(=O)([O-])[O-])[C@@H](O)[C@H]1O
- 5alpha-dihydrotestosterone 17-O-(beta-D-glucuronate) (MNXM488079; chebi:136914), C25H37O8, charge -1, SMILES C[C@]12CCC(=O)C[C@@H]1CC[C@@H]1[C@@H]2CC[C@]2(C)[C@@H](O[C@@H]3O[C@H](C(=O)[O-])[C@@H](O)[C@H](O)[C@H]3O)CC[C@@H]12
- phosphate (MNXM9; chebi:43474), HO4P, charge -2, SMILES [H]OP(=O)([O-])[O-]
- ATP (MNXM3; chebi:30616), C10H12N5O13P3, charge -4, SMILES NC1=NC=NC2=C1N=CN2[C@@H]1O[C@H](COP(=O)([O-])OP(=O)([O-])OP(=O)([O-])[O-])[C@@H](O)[C@H]1O
- H2O (WATER; mnx:WATER), H2O, charge 0, SMILES [H]O[H]

The same reaction in each source database:
- VMH 5ADTSTSTERONEGLCte: Water [cytosol] + ATP [cytosol] + 5alpha-Dihydrotestosterone glucuronide [cytosol] => h [cytosol] + ADP [cytosol] + hydrogenphosphate [cytosol] + 5alpha-Dihydrotestosterone glucuronide [extracellular]
